ABCA1-SNTB2-UGP2 complex
Homo sapiens, CORUM

the function of this complex may be analogous to the ICA512 (islet cell autoantigen)-beta2-syntrophin/utrophin complex in pancreatic beta-cells where the exocytosis of secretory granules is hindered by the association of ICA512 enriched in the membrane of secretory vesicles with beta2-syntrophin/utrophin/actin complexes. Immunoprecipitation further confirmed the association of ABCA1 and beta2-syntrophin and in addition utrophin, known to couple beta2-syntrophin and its PDZ ligands to the F-actin cytoskeleton, was identified as a constituent of this complex.

Functions: cholesterol transfer activity
Cell line: MEG-01 cells
Purification: two hybrid; coimmunoprecipitation
Reference: PMID 12054535

Subunits (3):
- ABCA1 (ATP binding cassette subfamily A member 1): Phospholipid-transporting ATPase ABCA1
- SNTB2 (syntrophin beta 2): Beta-2-syntrophin
- UGP2 (UDP-glucose pyrophosphorylase 2): UTP--glucose-1-phosphate uridylyltransferase
